Organism: Escherichia coli O139:H28 (strain E24377A / ETEC)

Sub-pathway: S-adenosylmethioninamine from S-adenosyl-L-methionine
Step 1 of 1: S-adenosylmethionine decarboxylase proenzyme, gene speD (EcE24377A_0122), UniProt A7ZHK9, EC 4.1.1.50
  S-adenosyl-L-methionine + H(+) = S-adenosyl 3-(methylsulfanyl)propylamine + CO2 [RHEA:15981]
  Cofactors: pyruvate
  Function: Catalyzes the decarboxylation of S-adenosylmethionine to S-adenosylmethioninamine (dcAdoMet), the propylamine donor required for the synthesis of the polyamines spermine and spermidine from the diamine putrescine.
  Evidence for the pathway: by sequence model

Pathway: S-adenosylmethioninamine biosynthesis (amine and polyamine biosynthesis) in Escherichia coli O139:H28 (strain E24377A / ETEC).
